Reaction: alpha-N-Peptidyl-LGlutamate (MNXM728954) + NH4(+) (MNXM729302) = L-glutamine residue (MNXM729170) + H2O (WATER)
Not balanced or not checked.
Compounds:
- alpha-N-Peptidyl-LGlutamate (MNXM728954; seedM:cpd28372), C5H7NO4*, charge -1, SMILES [*][NH2+][C@@H](CCC(=O)[O-])C(=O)[O-]
- NH4(+) (MNXM729302; chebi:28938), H4N, charge 1, SMILES [H][N+]([H])([H])[H]
- L-glutamine residue (MNXM729170; chebi:30011), C5H8N2O2*2, charge 0, SMILES [*]N[C@@H](CCC(N)=O)C([*])=O
- H2O (WATER; mnx:WATER), H2O, charge 0, SMILES [H]O[H]

The same reaction in each source database:
- ModelSEED: H2O + Protein-L-glutamine = NH3 + alpha-N-Peptidyl-LGlutamate

Names: peptidyl-L-glutamine amidohydrolase; PEPTIDYL-GLUTAMINASE-RXN.c; peptideglutaminase; peptidoglutaminase; peptidoglutaminase I; peptidyl-glutaminase
EC numbers: 3.5.1.43 (peptidyl-glutaminase)
Source identifiers: ModelSEED rxn20513
MetaNetX MNXR175626
